Caption: Network model of community structure and function in the HS and LS bioreactors during the glucose perturbation. The dotted lines and open circles indicate gas products. The thickness of each line represents the relative contribution of the pathway. The stars indicate in situ activities whose assignments to specific organisms are highly questionable due to the metabolic diversity of the most similar cultured organisms.
Paper: Flexible Community Structure Correlates with Stable Community Function in Methanogenic Bioreactor  Communities Perturbed by Glucose. Ana S. Fernandez, et al. Appl Environ Microbiol. 2000 Sep;66(9):4058-4067. PMC92259, FIG. 6
Pathway figure: Network model of community structure and function in the HS and LS bioreactors during the glucose perturbation
